Curated chemical-gene interactions, Comparative Toxicogenomics Database
Organism: Callinectes sapidus

Interactions in context:
- GSTP1 protein affects the metabolism of the compound analog (PMID 3592675)
- GSTP2 protein affects the metabolism of the compound analog (PMID 3592675)

Compound: Benzopyrenes (MeSH D001580)
